beta-D-Gentiobiosyl crocetin (cpd21110) in ModelSEED biochemistry

formula C32H43O14, charge -1, mass 652.0; SMILES CC(/C=C/C=C(\C)C(=O)[O-])=C\C=C\C=C(C)\C=C\C=C(/C)C(=O)O[C@@H]1O[C@H](CO[C@@H]2O[C@H](CO)[C@@H](O)[C@H](O)[C@H]2O)[C@@H](O)[C@H](O)[C@H]1O; InChIKey VULLCGFNYWDRHL-YJOFKXFJSA-M

Synonyms: 1-O-[(2E,4E,6E,8E,10E,12E,14E)-15-carboxylato-2,6,11-trimethylhexadeca-2,4,6,8,10,12,14-heptaenoyl]-6-O-beta-D-glucopyranosyl-beta-D-glucopyranose; all-trans-crocetin mono(beta-D-gentiobiosyl) ester(1-); crocetin mono(beta-gentiobiosyl) ester(1-); crocetin monogentiobiosyl ester; trans-crocetin beta-D-gentiobiosyl ester(1-)

KEGG C19869; MetaCyc CPD-8664; ChEBI 62770

Formed in:
- beta-D-Glucosyl crocetin + UDP-GLUCOSE <=> UDP + H+ + beta-D-Gentiobiosyl crocetin (rxn24946, EC 2.4.1.-)
- UDP-glucose + beta-D-Glucosyl crocetin <=> UDP + H+ + beta-D-Gentiobiosyl crocetin (rxn37357, EC 2.4.1.-)
Consumed in:
- UDP-glucose + beta-D-Gentiobiosyl crocetin <=> UDP + trans-Crocetin (beta-D-glucosyl) (beta-D-gentibiosyl) ester (rxn16603, EC 2.4.1.271)
- beta-D-Gentiobiosyl crocetin + UDP-GLUCOSE <=> UDP + trans-Crocetin (beta-D-glucosyl) (beta-D-gentibiosyl) ester (rxn24951, EC 2.4.1.271)